Lhfpl3,Lhfpl5, Tmie mouse PMID:36917610
Organism: Mus musculus
Type: Gene Ontology causal activity model
Gene products: Lhfpl3, Lhfpl5, Tmie

Activities:
1. activity of Lhfpl5 [PMID 36917610]
   is causally upstream of or within step 2 (response to mechanical stimulus) [PMID 36917610]
2. response to mechanical stimulus
   occurs in: cochlea auditory hair cell [PMID 36917610]
3. protein binding, enabled by Lhfpl5 [PMID 36917610]
4. protein binding, enabled by Lhfpl3 [PMID 36917610]
5. protein binding, enabled by Tmie [PMID 36917610]